Reaction: H+ + NADPH + FAD <-> NADP+ + FADH2 (SABIO-RK)

Bacillus thermoglucosidasius: phenol 2-monooxygenase (EC 1.14.13.7), pheA2 (Q9LAG2). Source: Phenol hydroxylase from Bacillus thermoglucosidasius A7, a two-protein component monooxygenase with a dual role for FAD (PMID 12968028).
  H+ + FAD + NADPH => FADH2 + NADP+
  values for wildtype PheA2, pH 7.0, 53.0 °C: kcat/Km(NADPH) 6000 M^-1 s^-1
Escherichia coli: With NAD(+) or NADP(+) as acceptor (EC 1.5.1), hpaC (Q57501). Source: Functional analysis of the small component of the 4-hydroxyphenylacetate 3-monooxygenase of Escherichia coli W: a prototype of a new Flavin:NAD(P)H reductase subfamily (PMID 10633095).
  FAD + H+ + NADPH => FADH2 + NADP+; concentration(NADPH) 0.00015 M, Vmax 1.667e-06 mol s^-1 g^-1
Homo sapiens: flavin reductase (NADPH) (EC 1.5.1.30), BLVRB (P30043). Source: Initial-rate kinetics of the flavin reductase reaction catalysed by human biliverdin-IXbeta reductase (BVR-B) (PMID 10620517).
  FAD + NADPH + H+ => FADH2 + NADP+; tissue liver; rate law Michaelis-Menten; recombinant; pH 7.5, 25 °C; kcat 0.088 s^-1, Km(FAD) 0.0001253 ± 3.14e-05 M, Vmax 4e-06 ± 1e-06 mol s^-1 g^-1